Caption: A unified biosynthetic pathway for the anthraquinone-fused enediynes, featuring intricate A-ring hydroxylation by tailoring enzymes as exemplified by DynOrf19 and DynE10 for DYN A (1), YpmL for YPM A (3), and TnmL for TNM A (4), as well as TnmH that catalyzes regiospecific methylation of the C-7 hydroxyl group. Blue arrows were supported by the isolation of 9 and 10 from the ΔtnmH mutant strain S. sp. SB20002 and in vitro characterization of TnmH-catalyzed formation of TNM G (11) from 9 and TNM D (12) from 10. The dotted-arrow, proposed previously based on the isolation of 12, as well as shunt metabolites supporting the intermediacy of 11, from wild-type S. sp. CB03234, is disproved by in vitro characterization of TnmL in the current study. Red arrows, supported previously by the isolation of TNM B (7) and TNM E (8) from the ΔtnmL mutant strain S. sp. SB20020, are now confirmed by in vitro characterization of TnmL in the current study. The green arrow highlights TnmL-catalyzed demethylation of 11 to 9, thereby channeling 11 back to 4 biosynthesis, representing a rare proof-reading logic for natural product biosynthesis discovered in the current study.
Paper: Cytochrome P450 Hydroxylase TnmL Catalyzing Sequential Hydroxylation with an Additional Proof-reading Activity in Tiancimycin Biosynthesis. Thibault Annaval, et al. ACS Chem Biol. ;16(7):1172-1178. PMC8532388, F2
Pathway figure: Cytochrome P450 Hydroxylase TnmL Catalyzing Sequential Hydroxylation with an Additional Proof-reading Activity in Tiancimycin Biosynthesis
